Myosin light chain kinase 2, skeletal/cardiac muscle (gene MYLK2, UniProt Q9H1R3, HMDBP01213, locus 20q13.31); also called MLCK2

Organism: Homo sapiens
Type: enzyme
EC: 2.7.11.18
Location: Cytoplasm
General function: Involved in protein serine/threonine kinase activity
Specific function: Implicated in the level of global muscle contraction and cardiac function. Phosphorylates a specific serine in the N- terminus of a myosin light chain
Domains: Pkinase (PF00069)

Associated metabolites
Calcium; Adenosine triphosphate; ADP

Gene Ontology
Function: protein serine/threonine kinase activity; protein kinase activity; atp binding; binding; catalytic activity; transferase activity; transferase activity, transferring phosphorus-containing groups; kinase activity; nucleoside binding; purine nucleoside binding; adenyl nucleotide binding; adenyl ribonucleotide binding
Process: metabolic process; protein amino acid phosphorylation; phosphorylation; phosphate metabolic process; phosphorus metabolic process; cellular metabolic process

References
PMID 15489334, PMID 11780052, PMID 17344846, PMID 11733062